# PHF1
Type: protein
Organism: Homo sapiens
Identifier: O43189
Protein name: PHD finger protein 1

Targets:
PHF1 represses the expression of HOXA10 by transcriptional regulation. PMID 20565746
PHF1 represses the expression of HOXA9 by transcriptional regulation. PMID 20565746